Lipoprotein biosynthesis (diacylglyceryl transfer) in Rickettsia prowazekii (strain Madrid E)

Class: Protein modification

Member: Phosphatidylglycerol--prolipoprotein diacylglyceryl transferase, gene lgt (RP046), UniProt Q9ZE99, EC 2.5.1.145
  L-cysteinyl-[prolipoprotein] + a 1,2-diacyl-sn-glycero-3-phospho-(1'-sn-glycerol) = an S-1,2-diacyl-sn-glyceryl-L-cysteinyl-[prolipoprotein] + sn-glycerol 1-phosphate + H(+) [RHEA:56712]
  Location: Cell inner membrane; Multi-pass membrane protein
  Evidence for the pathway: by sequence model
